Pathway: 7,8-dihydroneopterin triphosphate biosynthesis
Organism: Salmonella newport (strain SL254)

Class: Cofactor biosynthesis

Sub-pathway: 7,8-dihydroneopterin triphosphate from GTP
Step 1 of 1: GTP cyclohydrolase 1, gene folE (SNSL254_A2384), UniProt B4SY26, EC 3.5.4.16
  GTP + H2O = 7,8-dihydroneopterin 3'-triphosphate + formate + H(+) [RHEA:17473]
  Evidence for the pathway: by sequence model
